Organism: Paraburkholderia phymatum (strain DSM 17167 / CIP 108236 / LMG 21445 / STM815) (Burkholderia phymatum)

Member: 7-cyano-7-deazaguanine synthase, gene queC (Bphy_0043), UniProt B2JJV1, EC 6.3.4.20
  7-carboxy-7-carbaguanine + NH4(+) + 2 ATP => 7-cyano-7-carbaguanine + 2 AMP + 2 diphosphate + 2 H(+) [RHEA:27982]
  7-carboxy-7-carbaguanine + ATP + H(+) => 7-carboxyadenylyl-7-carbaguanine + diphosphate [RHEA:85175]
  7-carboxyadenylyl-7-carbaguanine + NH4(+) => 7-amido-7-carbaguanine + AMP + 2 H(+) [RHEA:85179]
  7-amido-7-carbaguanine + ATP => 7-iminomethyladenylyl-7-carbaguanine + diphosphate [RHEA:85183]
  7-iminomethyladenylyl-7-carbaguanine => 7-cyano-7-carbaguanine + AMP + H(+) [RHEA:85187]
  Cofactors: Zn(2+)
  Function: Catalyzes the ATP-dependent conversion of 7-carboxy-7-deazaguanine (CDG) to 7-cyano-7-deazaguanine (preQ(0)).
  Evidence for the pathway: by sequence model

Pathway: 7-cyano-7-deazaguanine biosynthesis (purine metabolism) in Paraburkholderia phymatum (strain DSM 17167 / CIP 108236 / LMG 21445 / STM815) (Burkholderia phymatum).
